Text mining of the figure suggests these Homo sapiens genes: MAPK14, MAPK3, MAPK8, MAPK11, MAPK13, MAPK12, MAPK1, MAPK9, MAPK10, MAK, MYOD1

Caption: Hypothetical molecular mechanism of the modulation of myogenic differentiation of C2C12 by POCG-PEI600 through p38 MAPK γ signaling pathway. SB 203580 was used as a p38 MAPK γ signaling pathway inhibitor.
Paper: Bioactive biodegradable polycitrate nanoclusters enhances the myoblast differentiation and in vivo skeletal muscle regeneration via p38 MAPK signaling pathway. Yi Guo, et al. Bioact Mater. 2020 Sep;5(3):486-495. PMC7162996, Scheme 1
Pathway figure: Hypothetical molecular mechanism of the modulation of myogenic differentiation of C2C12 by POCG-PEI600 through p38 MAPK G signaling pathway
